ZNF536: innate immunity interactions
Curated in InnateDB. Organism: Homo sapiens.

- ZNF536 interacts with EGR1 (physical association; ZNF536 dna). chromatin immunoprecipitation assay, prostate cancer cell line, PMID 19032775